EC 1.14.15.4: steroid 11beta-monooxygenase (BRENDA) (part 4 of 6)
Variants in Homo sapiens: R448C (isolation and analysis of the narurally occuring mutation in gene CYP11B1 and mutation frequency in congenital adrenal hyperplasia in Moroccan Jews, the mutation is restricted to one family, phenotype, overview) [Paperna 2005]; R448H (isolation and analysis of the narurally occuring mutation in gene CYP11B1 and mutation frequency in congenital adrenal hyperplasia in Moroccan Jews, phenotype, overview) [Paperna 2005]; R448H/R448C (isolation and analysis of the narurally occuring mutation in gene CYP11B1 and mutation frequency in congenital adrenal hyperplasia in Moroccan Jews, phenotype, overview) [Paperna 2005]; genotyping of 573 members of 105 British Caucasian families, geno- and phenotype, nine diallelic polymorphisms, overview, association between aldosterone production and variation in gene CYP11B1, overview [Imrie 2006]; 11beta-hydroxylase deficiency caused by mutations inthe CYP11B1 gene can cause congenital adrenal hyperplasia, identification of mutations involved, biochemical androgen status of a mutant female during pregnancy and after delivery, overview [Simm 2007]; W116C (a naturally occuring mutation leading to enzyme deficiency, which causes decreased cortisol secretion, elevated plasma levels of ACTH, and accumulation of steroid precursors. These are shunted into the androgen synthesis pathway, leading to hyperandrogenism. Accumulation of 11-deoxycorticosterone and its metabolites causes hypertension in about two thirds of patients. Phenotypical expression of classic 11OHD leads to virilization of external genitalia in newborn females and precocious pseudopuberty combined with rapid somatic growth and bone age acceleration, due to reactive androgen overproduction in both sexes,overview) [Peter 2008]; L299P (naturally occuring mutation in a consanguineous Turkish family, phenotype with complete external virilization, borderline elevated blood pressure, and genital alterations, overview) [Riedl 2008]; R448C (naturally occuring mutation, cytogenetic analysis and phenotyping, overview) [Cingoez 2007]; 11beta-hydroxylase deficiency combined with 21-hydroxylase deficiency leads to development of ambiguous genitalia and salt-loss with increased steroid, e.g. 11-deoxycortisol, contents, mutation in 11beta-hydroxylase partially causes congenital adrenal hyperplasia, phenotype, overview [Tonetto-Fernandes 2008]; enzyme deficiency leads to hypokalemia and further, when under-treated, to rhabdomyolysis, phenotype, overview [Atabek 2008]
Variants in Homo sapiens: congenital adrenal hyperplasia due to steroid 11beta-hydroxylase deficiency is a genetic disorder of steroidogenesis, transmitted as an autosomal recessive trait. It is associated with low renin hypertension, hypokalemia, hyperandrogenemia and genital ambiguity in affected females, phenotype including female pseudohermaphroditism and partially with hypertension, diagnostic steroid pattern of 11beta-hydroxylase deficiency, overview [Nimkarn 2008]; determination and analysis of naturally occuring mutant enzyme variants and their phenotypes, construction of chimeric enzymes with 21-hydroxylase, gene CYP11B2, detailed overview [Zhao 2008]; A165D (naturally occuring mutation in CYP11B1, inactive or almost inactive mutant) [Parajes 2010]; K254_A259del (naturally occuring mutation in CYP11B1, inactive or almost inactive mutant) [Parajes 2010]; M88I (naturally occuring mutation in CYP11B1, the mutant shows 40% of wild-type activity) [Parajes 2010]; P159L (naturally occuring mutation in CYP11B1, the mutant shows 25% of wild-type activity) [Parajes 2010]; R366C (naturally occuring mutation in CYP11B1, the mutant shows 23% of wild-type activity) [Parajes 2010]; R383Q (naturally occuring mutation in CYP11B1, the mutant shows highly reduced activity and is severely involved in CYP11B1 deficiency and congenital adrenal hyperplasia) [Parajes 2010]; T401A (naturally occuring mutation in CYP11B1, the mutant shows 37% of wild-type activity) [Parajes 2010]; W116G (naturally occuring mutation in CYP11B1, inactive or almost inactive mutant) [Parajes 2010]; generation of different enzyme-DHFR fusion constructs, where the full-length DHFR is fused to the N-terminally varying length of enzyme, analysis of subcellular localization after recombinant expression, overview. The rate of enzyme translocation is independent of the targeting sequence [Adams 2012]; construction of a chimeric mutant from 11beta-hydroxylase CYP11B1 and aldosterone synthase CYP11B2 genes analogously to the naturally occuring mutant resulting from an unequal crossover break point [Vecchiola 2013]; V386A (the combination of the V386A mutation with the variant CYP11B2 173Arg only slightly reduces the 18-hydroxylase and 18-oxidase activity, whereas the V386A mutation with the CYP11B2 173Lys variant almost abolishes the 18-hydroxylation and 18-oxidation. In both cases the 11-hydroxylase activity is not affected) [Neunzig 2017]
Subunits in Homo sapiens: x * 55555, calculated from full-length cDNA of 1.5 kb [Denner 1995]; x * 55761, recombinant enzyme, mass spectrometry [Zoellner 2008]; enzyme secondary structure, overview [Zoellner 2008]; x * 50000, recombinant His-tagged enzyme without the mitochondrial targeting sequence, SDS-PAGE, x * 55890, sequence calculation of enzyme without the mitochondrial targeting sequence but with His6-tag [Hobler 2012]; homology modeling and molecular docking of CYP11B2, overview [Hobler 2012]
Molecular weight in Homo sapiens: 55555 Da (x * 55555, calculated from full-length cDNA of 1.5 kb) [Denner 1995]; 55761 Da (x * 55761, recombinant enzyme, mass spectrometry) [Zoellner 2008]; 50000 Da (x * 50000, recombinant His-tagged enzyme without the mitochondrial targeting sequence, SDS-PAGE, x * 55890, sequence calculation of enzyme without the mitochondrial targeting sequence but with His6-tag) [Hobler 2012]; 55890 Da (x * 50000, recombinant His-tagged enzyme without the mitochondrial targeting sequence, SDS-PAGE, x * 55890, sequence calculation of enzyme without the mitochondrial targeting sequence but with His6-tag) [Hobler 2012]
pH optimum in Homo sapiens: 7.4 [Denner 1995]; 7.4 (assay at) [Kuribayashi 2005, Krone 2005, Zoellner 2008, LaSala 2009, Hobler 2012]; 7.2 (assay at) [Strushkevich 2013]; 7.5 (assay at) [Adams 2012]
Temperature optimum in Homo sapiens: 37 °C [Denner 1995]; 37 °C (assay at) [Kuribayashi 2005, Krone 2005, Hobler 2012, Strushkevich 2013]; 26 °C (assay at) [Adams 2012]
Crystal structure in Homo sapiens: purified recombinant N-terminally MAKKTSS-tagged and C-terminally His6-tagged CYP11B2 without mitochondrial targeting peptide complexed with substrate or inhibitor, hanging drop vapor diffusion method, 14 mg/ml protein in 50 mM potassium phosphate, pH 7.4, containing 500 mM NaCl, 0.5% CHAPS, 20% glycerol, and 0.05 mM 11-deoxycortisosterone or 0.05 mM fadrozole, mixing with reservoir solution containing 10% PEG 4000, 0.2 M lithium sulfate, and 0.1 M Tris, pH 8.5, X-ray diffraction structure determination and analysis at 2.5-2.7 A resolution [Strushkevich 2013]
Cloning in Homo sapiens: full-length P45011B1 cDNA cloned into and expressed in lung fibroblast derived V79 Chinese hamster cells [Denner 1995]; gene CYP11B2, located on chromosome 8q22, DAN and amino acid sequence determination, determination and analysis of the -344 polymorphism [Lajer 2006]; enzyme expression analysis, expression of CYP11B1 and CYP11B2 in H295R adrenocortical cells [Lin 2006]; genes CYP11B1 and CYP11B2, DNA and amino acid sequence determination and analysis, expression of wild-type and mutant enzymes in COS-7 cells [Kuribayashi 2005]; gene CYP11B1, DNA and aamino acid sequence determination of wild-type and mutant genes [Peters 2007]; gene CYP11B1 variants, DNA and amino acid sequence analysis of 512 samples from hypertensive patients, genotyping, polymorphism frequency at positions 1889 and 1859, overview [Barr 2006]; gene CYP11B1, DNA and amino acid sequence determination and analysis, localization on chromosome 8 adjacent to gene CYP11B2, genotyping and determination of polymorphisms in 1428 samples of Caucasian families, overview [Keavney 2005]; gene CYP11B1, DNA and amino acid sequence determination and analysis, localization on chromosome 8 adjacent to gene CYP11B2, genotyping of CwtCG and TconvGTA haplotypes [Ganapathipillai 2005]; gene CYP11B1, located on chromosome 8q22, DNA and amino acid sequence determination of wild-type and mutant enzymes from different samples, expression in COS-7 cells [Krone 2005]; expression of CYP11B2 in Schizosaccharomyces pombe and in V79 MZh cells [Voets 2006]; expression analysis [Freel 2008]; expression in Escherichia coli, coexpression with molecular chaperones GroES and GroEL [Zoellner 2008]; gene CYP11B1, DNA and amino acid sequence determination, located on chromosome 8q22 [Peter 2008]; gene CYP11B1, DNA and amino acid sequence determination and analysis, genotyping [Riedl 2008]; gene CYP11B1, maps to chromosome 8q24, DNA and amino acid sequence determination and analysis of wild-type and mutant enzymes, genotyping, the breakpoint in 3p might be a candidate region affecting variations in pheotypes of enzyme deficiency, overview [Cingoez 2007]; DNA and amino acid sequence analysis, expression analysis and regulation [Zhao 2008]; overexpressed in V79-4 Chinese hamster lung cell line [LaSala 2009]; stable expression of human CYP11B2 or CYP11B1 enzymes in V79 Chinese hamster cells [Zimmer 2011]; CYP11B1 genotyping, overview. Expression of wild-type and mutant CYP11B1s in COS-7 cells [Parajes 2010]
Cloning in Homo sapiens: expression of CYP11B1 and CYP11B2 in V79 cells [Lucas 2011]; expression of C-terminally His6-tagged CYP11B2 mature form without the mitochondrial targeting sequence of 24 residues at the N-terminus in Escherichia coli, co-expression with the molecular chaperones GroEL and GroES [Hobler 2012]; expression of mature form of CYP11B1 protein without the mitochondrial targeting peptide and with N-terminal tag MAKKTSS added to the 26th residue of CYP11B1, and with C-terminal His6-tag, coexpression with GroEL/ES in Escherichia coli strain JM109 [Strushkevich 2013]; expression of mature form of CYP11B2 protein without the mitochondrial targeting peptide and with N-terminal tag MAKKTSS added to the 30th residue of CYP11B2, and with C-terminal His6-tag, coexpression with GroEL/ES in Escherichia coli strain JM109 [Strushkevich 2013]; expression of the different enzyme-DHFR fusion constructs in NCI-H295 cells [Adams 2012]; expression of wild-type CYP11B1 and of chimeric mutant CYP11B1/B2 in HEK-293 cells [Vecchiola 2013]; expression in Escherichia coli [Neunzig 2017]; gene cyp11b1, recombinant enzyme expression in hamster V79MZh cells [Akram 2019]; gene cyp11b2, recombinant enzyme expression in hamster V79MZh cells [Akram 2019]
Purification in Homo sapiens: recombinant enzyme from Escherichia coli to homogeneity [Zoellner 2008]; recombinant C-terminally His6-tagged CYP11B2 from Escherichia coli by nickel affinity chromatography and anion and cation exchange chromatography [Hobler 2012]; recombinant mature form of C-terminally His6-tagged CYP11B1 from Escherichia coli strain JM109 by nickel affinity and cation exchange chromatography to homogeneity [Strushkevich 2013]; recombinant mature form of C-terminally His6-tagged CYP11B2 from Escherichia coli strain JM109 by nickel affinity and cation exchange chromatography to homogeneity [Strushkevich 2013]
Application in Homo sapiens: assays can be used for assessing the potency and selectivity of CYP11B2 inhibitors for the treatment of hypertension and heart failure [LaSala 2009]; medicine (treatment of hyperaldosteronism, congestive heart failure, and myocardial fibrosis by lowering the elevated plasma aldosterone levels via blockade of aldosterone synthase, CYP11B2, the key enzyme of mineralocorticoid biosynthesis) [Lucas 2011]; drug development (the enzyme is a target for development of selective and potent CYP11B2 inhibitors) [Strushkevich 2013]; medicine (blocking of aldosterone synthesis by mediating aldosterone synthase activity is a possible pharmacological therapy for hypertension) [Strushkevich 2013]
Names used in Homo sapiens: Aldosterone synthase [Ulmschneider 2006, Lajer 2006, Barr 2006, Keavney 2005, Ganapathipillai 2005, Imrie 2006, Voets 2006, Mueller-Vieira 2005, LaSala 2009, Adams 2010, Zimmer 2011, Roumen 2010, Lucas 2011, Saha 2012, Hobler 2012, Strushkevich 2013, Adams 2012, Vecchiola 2013, Akram 2019]; CYP11B2 [Ulmschneider 2006, Lajer 2006, Lin 2006, Kuribayashi 2005, Barr 2006, Keavney 2005, Ganapathipillai 2005, Imrie 2006, Voets 2006, Mueller-Vieira 2005, LaSala 2009, Adams 2010, Zimmer 2011, Roumen 2010, Lucas 2011, Hobler 2012, Strushkevich 2013, Vecchiola 2013, Neunzig 2017, van Rooyen 2018, Akram 2019]; CYP11B1 [Lin 2006, Kuribayashi 2005, Peters 2007, Barr 2006, Ganapathipillai 2005, Krone 2005, Paperna 2005, Imrie 2006, Voets 2006, Mueller-Vieira 2005, Freel 2008, Zoellner 2008, Peter 2008, LaSala 2009, Adams 2010, Zimmer 2011, Parajes 2010, Lucas 2011, Strushkevich 2013, Vecchiola 2013, van Rooyen 2018, Akram 2019]; cytochrome P450 11B1 [Kuribayashi 2005, Strushkevich 2013]; Steroid 11-beta-hydroxylase [Kuribayashi 2005]; 11beta-hydroxylase [Barr 2006, Ganapathipillai 2005, Imrie 2006, Freel 2008, Peter 2008, Cingoez 2007, Tonetto-Fernandes 2008, Zhao 2008, Parajes 2010, Lucas 2011, Vecchiola 2013, Akram 2019]; 11-beta hydroxylase [Keavney 2005]; steroid 11-hydroxylase [Krone 2005]; 11-hydroxylase [Paperna 2005, Atabek 2008]; steroid 11beta-hydroxylase [Imrie 2006, Nimkarn 2008]; steroid-11beta-hydroxylase [Mueller-Vieira 2005, Zimmer 2011]; 11beta hydroxylase [Zoellner 2008]; 11-beta-hydroxylase [Simm 2007, Riedl 2008, Adams 2010]; cytochrome P45011beta [Zhao 2008]; cytochrome P450 11B2 [Strushkevich 2013, Neunzig 2017]; cytochrome P450 11beta-hydroxylase [van Rooyen 2018]; see also EC 1.14.15.5 [Akram 2019]

Protein in Bos taurus: calf [Tomkins 1957]; ox [Grant 1955]; studied in [Watanuki 1977, Watanuki 1978, Sato 1978, Cooper 1973, Lombardo 1982, Yanigabashi 1986, Ogishima 1989b, Seybert 1990, Tsubaki 1990, Yanigabashi 1990, Delorme 1995, Delorme 1997, Davioud 1998, Ohnishi 1993]
Reaction and mechanism in Bos taurus: a steroid + 2 reduced adrenodoxin + O2 + 2 H+ = an 11beta-hydroxysteroid + 2 oxidized adrenodoxin + H2O (both hydroxylation activities seem to occur in a single enzyme) [Watanuki 1977, Watanuki 1978]; a steroid + 2 reduced adrenodoxin + O2 + 2 H+ = an 11beta-hydroxysteroid + 2 oxidized adrenodoxin + H2O (heme protein of so-called P-450 family) [Watanuki 1978]; a steroid + 2 reduced adrenodoxin + O2 + 2 H+ = an 11beta-hydroxysteroid + 2 oxidized adrenodoxin + H2O (P-45011beta responsible for two hydroxylase reactions) [Sato 1978]; a steroid + 2 reduced adrenodoxin + O2 + 2 H+ = an 11beta-hydroxysteroid + 2 oxidized adrenodoxin + H2O (2 step reduction: reduction of P-450 with non-specific donor and reduction which is specifically dependent on reduced iron-sulfur protein) [Cooper 1973]; a steroid + 2 reduced adrenodoxin + O2 + 2 H+ = an 11beta-hydroxysteroid + 2 oxidized adrenodoxin + H2O (11beta-/18-hydroxylation and aldosterone synthesis are catalyzed by 2 distinct forms of cytochrome P-45011beta) [Ogishima 1989b]; a steroid + 2 reduced adrenodoxin + O2 + 2 H+ = an 11beta-hydroxysteroid + 2 oxidized adrenodoxin + H2O (cytochrome P45011beta is implicated in mineralocorticoid, synthesized and secreted from zona glomerulosa, as well as glucocorticoid, secreted primarily in zonae fasciculate and reticularis, biosynthesis with multiple catalytic activities, 11beta-/18-/19-hydroxylase and 18-/19-hydroxysteroid oxidase activities) [Seybert 1990]; a steroid + 2 reduced adrenodoxin + O2 + 2 H+ = an 11beta-hydroxysteroid + 2 oxidized adrenodoxin + H2O (ferric cytochrome P-45011beta-deoxycorticosterone complex classified as a pentacoordinated species, H2O molecule binds ferric heme iron) [Tsubaki 1990]; a steroid + 2 reduced adrenodoxin + O2 + 2 H+ = an 11beta-hydroxysteroid + 2 oxidized adrenodoxin + H2O (for synthesis of aldosterone 3 molecules P450 must be reduced or one molecule must be reduced 3 times) [Yanigabashi 1990]; a steroid + 2 reduced adrenodoxin + O2 + 2 H+ = an 11beta-hydroxysteroid + 2 oxidized adrenodoxin + H2O (superfamily of heme-containing enzyme, 11-/18-/19-hydroxylations of 11-deoxycorticosterone, 11-deoxycortisol and androstenedione) [Ohnishi 1993]
Natural substrates and products in Bos taurus: corticosterone generally believed to be preferred substrate for 18-hydroxylase [Watanuki 1977]; corticosterone normal substrate in vivo [Watanuki 1978]
Substrates and products in Bos taurus: 4-pregnen-21-ol-3,20-dione + reduced adrenal ferredoxin + O2 -> 4-pregnene-11,21-diol-3,20-dione + oxidized adrenal ferredoxin + H2O (11-hydroxylation) [Tomkins 1957]; 4-pregnene-17,21-diol-3,20-dione + reduced adrenal ferredoxin + O2 -> 4-pregnene-11,17,21-triol-3,20-dione + oxidized adrenal ferredoxin + H2O (11-hydroxylation) [Tomkins 1957]; 4-pregnen-21-ol-3,20-dione + reduced adrenal ferredoxin + O2 -> 4-pregnene-11,21-diol-3,20-dione + oxidized adrenal ferredoxin + H2O (11-deoxycorticosterone, fumarate required in mitochondria treated with hypotonic solutions of electrolytes) [Grant 1955]; 11-deoxycorticosterone + reduced adrenal ferredoxin + O2 -> corticosterone + oxidized adrenal ferredoxin + H2O (addition of adrenodoxin and adrenodoxin reductase) [Watanuki 1977, Watanuki 1978]; corticosterone + reduced adrenal ferredoxin + O2 -> 18-hydroxycorticosterone + oxidized adrenal ferredoxin + H2O (addition of adrenodoxin and adrenodoxin reductase) [Watanuki 1977]; corticosterone + reduced adrenal ferredoxin + O2 -> 18-hydroxy-11-deoxycorticosterone + oxidized adrenal ferredoxin + ? (addition of adrenodoxin and adrenodoxin reductase) [Watanuki 1978]; 11-deoxycorticosterone + reduced adrenal ferredoxin + O2 -> corticosterone + oxidized adrenal ferredoxin + H2O (containing adrenal ferredoxin, adrenal ferredoxin reductase and P-45011beta, highly active hydroxylation, 11beta-/18-hydroxylase activity) [Sato 1978]; 4-androstene-3,17-dione + reduced adrenal ferredoxin + O2 -> 11beta-hydroxy-4-androstene-3,17-dione + oxidized adrenal ferredoxin + H2O (i.e. testosterone, 11beta-/19-hydroxylase activity, good sustrate) [Sato 1978]; 4-androstene-3,17-dione + reduced adrenal ferredoxin + O2 -> 19-hydroxy-4-androstene-3,17-dione + oxidized adrenal ferredoxin + H2O (i.e. testosterone, 11beta-/19-hydroxylase activity, good sustrate) [Sato 1978]; 11-deoxycorticosterone + reduced adrenal ferredoxin + O2 -> corticosterone + oxidized adrenal ferredoxin + H2O (11beta-hydroxylation) [Cooper 1973, Lombardo 1982, Delorme 1995, Davioud 1998]; 11-deoxycorticosterone + reduced adrenal ferredoxin + 2 H+ + 2 O2 -> aldosterone + oxidized adrenal ferredoxin + 2 H2O [Yanigabashi 1986]; corticosterone + reduced adrenal ferredoxin + O2 -> aldosterone + oxidized adrenal ferredoxin + H2O (18-hydroxycorticosterone as intermediate of 11beta-hydroxylation) [Yanigabashi 1986]; 11-deoxycorticosterone + reduced adrenal ferredoxin + 2 H+ + 2 O2 -> aldosterone + oxidized adrenal ferredoxin + 2 H2O (11beta-hydroxylase and 18-hydroxylase activities, after replacement of Tween 20 by phosphatidylcholine catalytic activity for aldosterone activity is exhibited, form 1 higher active in aldosterone and 18-hydroxycorticosterone production and less active in the production of corticosterone and 18-hydroxydeoxycorticosterone from deoxycorticosterone as form 2) [Ogishima 1989b]
Substrates and products in Bos taurus: 18-hydroxycorticosterone + reduced adrenal ferredoxin + O2 -> aldosterone + oxidized adrenal ferredoxin + H2O [Seybert 1990]; 19-hydroxy-11-deoxycorticosterone + reduced adrenal ferredoxin + O2 -> 19-oxo-11-deoxycorticosterone + oxidized adrenal ferredoxin + H2O [Seybert 1990]; cortisol + reduced adrenal ferredoxin + O2 -> cortisone + oxidized adrenal ferredoxin + ? [Seybert 1990]; 11-deoxycorticosterone + reduced adrenal ferredoxin + 2 H+ + 2 O2 -> aldosterone + oxidized adrenal ferredoxin + 2 H2O (11beta-/18-hydroxylation) [Tsubaki 1990]; 11-deoxycorticosterone + reduced adrenal ferredoxin + 2 H+ + 2 O2 -> aldosterone + oxidized adrenal ferredoxin + 2 H2O (3 steps in glomerulosa catalysed by one enzyme, 11beta-hydroxylation to corticosterone, 18-hydroxylation to 18-hydroxycorticosterone and aldehyde synthesis to aldosterone) [Yanigabashi 1990]; 18-hydroxycorticosterone + reduced adrenal ferredoxin + O2 -> aldosterone + oxidized adrenal ferredoxin + H2O (product: 18-hydroxylation) [Delorme 1995]; corticosterone + reduced adrenal ferredoxin + O2 -> 18-hydroxycorticosterone + oxidized adrenal ferredoxin + H2O (18-hydroxylation) [Delorme 1995]; 11-deoxycorticosterone + reduced adrenal ferredoxin + 2 H+ + 2 O2 3 step 11beta-/18-hydroxylation to aldosterone; products: aldosterone + oxidized adrenal ferredoxin + 2 H2O [Delorme 1997]; corticosterone + reduced adrenal ferredoxin + O2 -> aldosterone + oxidized adrenal ferredoxin + H2O (18-hydroxylation) [Davioud 1998]; 11-deoxycortisol + reduced adrenal ferredoxin + O2 -> cortisol + oxidized adrenal ferredoxin + H2O (cytochrome P-45011beta-linked monoxygenase) [Ohnishi 1993]
Cofactors in Bos taurus: NADPH [Tomkins 1957, Watanuki 1977, Watanuki 1978, Sato 1978, Cooper 1973, Lombardo 1982, Yanigabashi 1986, Tsubaki 1990, Yanigabashi 1990]; NADPH (no reaction with NADH or NADP+) [Grant 1955]; NADH (less effective than NADPH) [Cooper 1973]; NADPH (adrenodoxin and NADPH-linked adrenodoxin reductase) [Ogishima 1989b, Seybert 1990, Delorme 1995, Davioud 1998, Ohnishi 1993]; ascorbate (plus NADH very low conversion and no aldosterone production, in synergism with NADH, malate and NADP+ increase of aldosterone synthetase activity in zona glomerulosa, not zona fasciculate) [Yanigabashi 1990]; NADH [Yanigabashi 1990]; NADP+ (plus malate supports all 4 conversions, increase of aldosterone synthetase activity) [Yanigabashi 1990]; NADPH requirement during inactivation [Delorme 1997]; NADPH adrenodoxin and NADPH-linked adrenodoxin reductase [Delorme 1997]
Activators (+) in Bos taurus: 2-oxoglutarate (most potent activator in intact mitochondria) [Grant 1955]; fumarate (increase of activity) [Grant 1955]; MnCl2 (1 mM, reactivation of dialysed enzyme) [Grant 1955]; phosphatidylcholine (saturated acyl chains such as dipalmitoyl/dimyristoyl phosphatidylcholine) [Seybert 1990]; malate (plus NADP+ and in synergism with ascorbate plus NADH increase of aldosterone synthetase activity in zona glomerulosa, no stimulation of 11beta-/18-hydroxylation) [Yanigabashi 1990]; lipid extract (from adrenocortical mitochondria, increase of aldosterone production from corticosterone) [Delorme 1995]

References:
[Tomkins 1957] Tomkins, G.M.; Michael, P.J.; Curran, J.F. Studies on the nature of steroid 11-beta hydroxylation (1957), Biochim. Biophys. Acta, 23, 655-656.
[Grant 1955] Grant, J.K.; Brownie, A.C. The role of fumarate and TPN in steroid enzymic 11beta-hydroxylation (1955), Biochim. Biophys. Acta, 18, 433-434.
[Watanuki 1977] Watanuki, M.; Tilley, B.E.; Hall, P.F. Purification and properties of cytochrome p-450 (11beta- and 18-hydroxylase) from bovine adrenocortical mitochondria (1977), Biochim. Biophys. Acta, 483, 236-247.
[Watanuki 1978] Watanuki, M.; Tilley, B.E.; Hall, P.F. Cytochrome P-450 for 11beta- and 18-hydroxylase activities of bovine adrenocortical mitochondria: one enzyme or two? (1978), Biochemistry, 17, 127-130.
[Sato 1978] Sato, H.; Ashida, N.; Suhara, K.; Itagaki, E.; Takemori, S.; Katagiri, M. Properties of an adrenal cytochrome P-450 (P-45011beta) for the hydroxylations of corticosteroids (1978), Arch. Biochem. Biophys., 190, 307-314.
[Cooper 1973] Cooper, D.Y.; Schleyer, H.; Levin, S.S.; Rosenthal, O. Studies on the partially purified heme protein P-450 from the adrenal cortex (1973), Ann. N. Y. Acad. Sci., 212, 227-242.
[Lombardo 1982] Lombardo, A.; Defaye, G.; Guidicelli, C.; Monnier, N.; Chambaz, E.M. Integration of purified adrenocortical cytochrome P-45011beta into phospholipid vesicles (1982), Biochem. Biophys. Res. Commun., 104, 1638-1645.
[Yanigabashi 1986] Yanigabashi, K.; Haniu, M.; Shively, J.E.; Shen, W.H.; Hall, P. The synthesis of aldosterone by the adrenal cortex. Two zones (fasciculata and glomerulosa) possess one enzyme for 11beta-, 18-hydroxylation, and aldehyde synthesis (1986), J. Biol. Chem., 261, 3556-3562.
[Ogishima 1989b] Ogishima, T.; Mitani, F.; Ishimura, Y Isolation of two distinct cytochromes P-45011beta with aldosterone synthase activity from bovine adrenocortical mitochondria (1989), J. Biochem., 105, 497-499.
[Seybert 1990] Seybert, D. Lipid regulation of bovine cytochrome P45011beta activity (1990), Arch. Biochem. Biophys., 279, 188-194.
[Tsubaki 1990] Tsubaki, M.; Ichikawa, Y.; Fujimoto, Y.; Yu, N.T.; Hori, H. Active site of bovine adrenocortical cytochrome P-45011beta studied by resonance Raman and electron paramagnetic resonance spectroscopies: distinction from cytochrome P-450scc (1990), Biochemistry, 29, 8805-8812.
[Yanigabashi 1990] Yanigabashi, K.; Kobayashi, Y.; Hall, P.F. Ascorbate as a source of reducing equivalents for the synthesis of aldosterone (1990), Biochem. Biophys. Res. Commun., 170, 1256-1262.
[Delorme 1995] Delorme, C.; Piffeteau, A.; Viger, A.; Marquet, A. Inhibition of bovine cytochrome P-45011beta by 18-unsaturated progesterone derivatives (1995), Eur. J. Biochem., 232, 247-256.
[Delorme 1997] Delorme, C.; Piffeteau, A.; Sobrio, F.; Marquet, A. Mechanism-based inactivation of bovine cytochrome P-45011beta by 18-unsaturated progesterone derivatives (1997), Eur. J. Biochem., 248, 252-260.
[Davioud 1998] Davioud, E.; Piffeteau, A.; Delorme, C.; Coustal, S.; Marquet, A. 18-Vinyldeoxycorticosterone: a potent inhibitor of the bovine cytochrome P-45011beta (1998), Bioorg. Med. Chem., 6, 1781-1788.
[Ohnishi 1993] Ohnishi, T.; Miura, S.; Ichikawa, Y. Photoaffinity labeling of cytochrome P-45011beta with methyltrienolone as a probe for the substrate binding region (1993), Biochim. Biophys. Acta, 1161, 257-264.
[Denner 1995] Denner, K.; Vogel, R.; Schmalix, W.; Doehmer, J.; Bernhardt, R. Cloning and stable expression of the human mitochondrial cytochrome P45011B1 cDNA in V79 Chinese hamster cells and their application for testing of potential inhibitors (1995), Pharmacogenetics, 5, 89-96.
[Ulmschneider 2006] Ulmschneider, S.; Negri, M.; Voets, M.; Hartmann, R.W. Development and evaluation of a pharmacophore model for inhibitors of aldosterone synthase (CYP11B2) (2006), Bioorg. Med. Chem. Lett., 16, 25-30.
[Lajer 2006] Lajer, M.; Schjoedt, K.J.; Jacobsen, P.; Tarnow, L.; Parving, H.H. Aldosterone synthase (CYP11B2) -344T/C polymorphism is not associated with the initiation and progression of diabetic nephropathy in Caucasian Type 1 diabetic patients (2006), Diabet. Med., 23, 675-680.
[Lin 2006] Lin, T.C.; Chien, S.C.; Hsu, P.C.; Li, L.A. Mechanistic study of polychlorinated biphenyl 126-induced CYP11B1 and CYP11B2 up-regulation (2006), Endocrinology, 147, 1536-1544.
[Kuribayashi 2005] Kuribayashi, I.; Nomoto, S.; Massa, G.; Oostdijk, W.; Wit, J.M.; Wolffenbuttel, B.H.; Shizuta, Y.; Honke, K. Steroid 11-beta-hydroxylase deficiency caused by compound heterozygosity for a novel mutation, p.G314R, in one CYP11B1 allele, and a chimeric CYP11B2/CYP11B1 in the other allele (2005), Horm. Res., 63, 284-293.
[Peters 2007] Peters, C.J.; Nugent, T.; Perry, L.A.; Davies, K.; Morel, Y.; Drake, W.M.; Savage, M.O.; Johnston, L.B. Cosegregation of a novel homozygous CYP11B1 mutation with the phenotype of non-classical congenital adrenal hyperplasia in a consanguineous family (2007), Horm. Res., 67, 189-193.
[Barr 2006] Barr, M.; MacKenzie, S.M.; Friel, E.C.; Holloway, C.D.; Wilkinson, D.M.; Brain, N.J.; Ingram, M.C.; Fraser, R.; Brown, M.; Samani, N.J.; Caulfield, M.; Munroe, P.B.; Farrall, M.; Webster, J.; Clayton, D.; Dominiczak, A.F.; Connell, J.M.; Davies, E. Polymorphic variation in the 11beta-hydroxylase gene associates with reduced 11-hydroxylase efficiency (2006), Hypertension, 49, 113-119.
[Keavney 2005] Keavney, B.; Mayosi, B.; Gaukrodger, N.; Imrie, H.; Baker, M.; Fraser, R.; Ingram, M.; Watkins, H.; Farrall, M.; Davies, E.; Connell, J. Genetic variation at the locus encompassing 11-beta hydroxylase and aldosterone synthase accounts for heritability in cortisol precursor (11-deoxycortisol) urinary metabolite excretion (2005), J. Clin. Endocrinol. Metab., 90, 1072-1077.
[Ganapathipillai 2005] Ganapathipillai, S.; Laval, G.; Hoffmann, I.S.; Castejon, A.M.; Nicod, J.; Dick, B.; Frey, F.J.; Frey, B.M.; Cubeddu, L.X.; Ferrari, P. CYP11B2-CYP11B1 haplotypes associated with decreased 11beta-hydroxylase activity (2005), J. Clin. Endocrinol. Metab., 90, 1220-1225.
[Krone 2005] Krone, N.; Riepe, F.G.; Goetze, D.; Korsch, E.; Rister, M.; Commentz, J.; Partsch, C.J.; Groetzinger, J.; Peter, M.; Sippell, W.G. Congenital adrenal hyperplasia due to 11-hydroxylase deficiency: functional characterization of two novel point mutations and a three-base pair deletion in the CYP11B1 gene (2005), J. Clin. Endocrinol. Metab., 90, 3724-3730.
[Paperna 2005] Paperna, T.; Gershoni-Baruch, R.; Badarneh, K.; Kasinetz, L.; Hochberg, Z. Mutations in CYP11B1 and congenital adrenal hyperplasia in Moroccan Jews (2005), J. Clin. Endocrinol. Metab., 90, 5463-5465.
[Imrie 2006] Imrie, H.; Freel, M.; Mayosi, B.M.; Davies, E.; Fraser, R.; Ingram, M.; Cordell, H.J.; Farrall, M.; Avery, P.J.; Watkins, H.; Keavney, B.; Connell, J.M. Association between aldosterone production and variation in the 11beta-hydroxylase (CYP11B1) gene (2006), J. Clin. Endocrinol. Metab., 91, 5051-5056.
[Voets 2006] Voets, M.; Antes, I.; Scherer, C.; Mueller-Vieira, U.; Biemel, K.; Marchais-Oberwinkler, S.; Hartmann, R.W. Synthesis and evaluation of heteroaryl-substituted dihydronaphthalenes and indenes: potent and selective inhibitors of aldosterone synthase (CYP11B2) for the treatment of congestive heart failure and myocardial fibrosis (2006), J. Med. Chem., 49, 2222-2231.
[Mueller-Vieira 2005] Mueller-Vieira, U.; Angotti, M.; Hartmann, R.W. The adrenocortical tumor cell line NCI-H295R as an in vitro screening system for the evaluation of CYP11B2 (aldosterone synthase) and CYP11B1 (steroid-11beta-hydroxylase) inhibitors (2005), J. Steroid Biochem. Mol. Biol., 96, 259-270.
[Freel 2008] Freel, E.M.; Ingram, M.; Wallace, A.M.; White, A.; Fraser, R.; Davies, E.; Connell, J.M. Effect of variation in CYP11B1 and CYP11B2 on corticosteroid phenotype and hypothalamic-pituitary-adrenal axis activity in hypertensive and normotensive subjects (2008), Clin. Endocrinol. (Oxf.), 68, 700-706.
[Zoellner 2008] Zoellner, A.; Kagawa, N.; Waterman, M.R.; Nonaka, Y.; Takio, K.; Shiro, Y.; Hannemann, F.; Bernhardt, R. Purification and functional characterization of human 11beta hydroxylase expressed in Escherichia coli (2008), FEBS J., 275, 799-810.
[Simm 2007] Simm, P.J.; Zacharin, M.R. Successful pregnancy in a patient with severe 11-beta-hydroxylase deficiency and novel mutations in CYP11B1 gene (2007), Horm. Res., 68, 294-297.
[Peter 2008] Peter, M.; Janzen, N.; Sander, S.; Korsch, E.; Riepe, F.G.; Sander, J. A case of 11beta-hydroxylase deficiency detected in a newborn screening program by second-tier LC-MS/MS (2008), Horm. Res., 69, 253-256.
[Riedl 2008] Riedl, S.; Nguyen, H.H.; Clausmeyer, S.; Schulze, E.; Waldhauser, F.; Bernhardt, R. A homozygous L299P mutation in the CYP11B1 gene leads to complete virilization in 46,XX individuals with 11-beta-hydroxylase deficiency (2008), Horm. Res., 70, 145-149.
[Cingoez 2007] Cingoez, S.; Ozkan, B.; Doeneray, H.; Sakizli, M. Familial pericentric inversion chromosome 3 and R448C mutation of CYP11B1 gene in Turkish kindred with 11beta-hydroxylase deficiency (2007), J. Endocrinol. Invest., 30, 285-291.
[Tonetto-Fernandes 2008] Tonetto-Fernandes, V.; Lemos-Marini, S.H.; De Mello, M.P.; Ribeiro-Neto, L.M.; Kater, C.E. 21-hydroxylase deficiency transiently mimicking combined 21- and 11beta-hydroxylase deficiency (2008), J. Pediatr. Endocrinol. Metab., 21, 487-494.
[Atabek 2008] Atabek, M.E.; Pirgon, O.; Sert, A. Hypokalemic rhabdomyolysis in a child with 11-hydroxylase deficiency (2008), J. Pediatr. Endocrinol. Metab., 21, 93-96.
[Nimkarn 2008] Nimkarn, S.; New, M.I. Steroid 11beta-hydroxylase deficiency congenital adrenal hyperplasia (2008), Trends Endocrinol. Metab., 19, 96-99.
[Zhao 2008] Zhao, L.Q.; Han, S.; Tian, H.M. Progress in molecular-genetic studies on congenital adrenal hyperplasia due to 11beta-hydroxylase deficiency (2008), World J. Pediatr., 4, 85-90.
[LaSala 2009] LaSala, D.; Shibanaka, Y.; Jeng, A.Y. Coexpression of CYP11B2 or CYP11B1 with adrenodoxin and adrenodoxin reductase for assessing the potency and selectivity of aldosterone synthase inhibitors (2009), Anal. Biochem., 394, 56-61.
[Adams 2010] Adams, C.M.; Hu, C.W.; Jeng, A.Y.; Karki, R.; Ksander, G.; Lasala, D.; Leung-Chu, J.; Liang, G.; Liu, Q.; Meredith, E.; Rao, C.; Rigel, D.F.; Shi, J.; Smith, S.; Springer, C.; Zhang, C. The discovery of potent inhibitors of aldosterone synthase that exhibit selectivity over 11-beta-hydroxylase (2010), Bioorg. Med. Chem. Lett., 20, 4324-4327.
[Zimmer 2011] Zimmer, C.; Hafner, M.; Zender, M.; Ammann, D.; Hartmann, R.W.; Vock, C.A. N-(Pyridin-3-yl)benzamides as selective inhibitors of human aldosterone synthase (CYP11B2) (2011), Bioorg. Med. Chem. Lett., 21, 186-190.
[Parajes 2010] Parajes, S.; Loidi, L.; Reisch, N.; Dhir, V.; Rose, I.T.; Hampel, R.; Quinkler, M.; Conway, G.S.; Castro-Feijoo, L.; Araujo-Vilar, D.; Pombo, M.; Dominguez, F.; Williams, E.L.; Cole, T.R.; Kirk, J.M.; Kaminsky, E.; Rumsby, G.; Arlt, W.; Krone, N. Functional consequences of seven novel mutations in the CYP11B1 gene: four mutations associated with nonclassic and three mutations causing classic 11beta-hydroxylase deficiency (2010), J. Clin. Endocrinol. Metab., 95, 779-788.
[Roumen 2010] Roumen, L.; Peeters, J.W.; Emmen, J.M.; Beugels, I.P.; Custers, E.M.; de Gooyer, M.; Plate, R.; Pieterse, K.; Hilbers, P.A.; Smits, J.F.; Vekemans, J.A.; Leysen, D.; Ottenheijm, H.C.; Janssen, H.M.; Hermans, J.J. Synthesis, biological evaluation, and molecular modeling of 1-benzyl-1H-imidazoles as selective inhibitors of aldosterone synthase (CYP11B2) (2010), J. Med. Chem., 53, 1712-1725.
[Lucas 2011] Lucas, S.; Negri, M.; Heim, R.; Zimmer, C.; Hartmann, R.W. Fine-tuning the selectivity of aldosterone synthase inhibitors: structure-activity and structure-selectivity insights from studies of heteroaryl substituted 1,2,5,6-tetrahydropyrrolo[3,2,1-ij]quinolin-4-one derivatives (2011), J. Med. Chem., 54, 2307-2319.
[Saha 2012] Saha, S.; Bornstein, S.R.; Graessler, J.; Kopprasch, S. Very-low-density lipoprotein mediates transcriptional regulation of aldosterone synthase in human adrenocortical cells through multiple signaling pathways (2012), Cell Tissue Res., 348, 71-80.
[Hobler 2012] Hobler, A.; Kagawa, N.; Hutter, M.C.; Hartmann, M.F.; Wudy, S.A.; Hannemann, F.; Bernhardt, R. Human aldosterone synthase: recombinant expression in E. coli and purification enables a detailed biochemical analysis of the protein on the molecular level (2012), J. Steroid Biochem. Mol. Biol., 132, 57-65.
[Strushkevich 2013] Strushkevich, N.; Gilep, A.A.; Shen, L.; Arrowsmith, C.H.; Edwards, A.M.; Usanov, S.A.; Park, H.W. Structural insights into aldosterone synthase substrate specificity and targeted inhibition (2013), Mol. Endocrinol., 27, 315-324.
[Adams 2012] Adams, B.P.; Bose, H.S. Alteration in accumulated aldosterone synthesis as a result of N-terminal cleavage of aldosterone synthase (2012), Mol. Pharmacol., 81, 465-474.
[Vecchiola 2013] Vecchiola, A.; Lagos, C.F.; Fuentes, C.A.; Allende, F.; Campino, C.; Valdivia, C.; Tapia-Castillo, A.; Ogishima, T.; Mukai, K.; Owen, G.; Solari, S.; Carvajal, C.A.; Fardella, C.E. Different effects of progesterone and estradiol on chimeric and wild type aldosterone synthase in vitro (2013), Reprod. Biol. Endocrinol., 11, 76.
[Neunzig 2017] Neunzig, J.; Khatri, Y.; Bernhardt, R. The impact of the clinical CYP11B2 mutation V386A strongly depends on the enzymes genetic background (2017), Endocr. J., 64, 457-461 .
[van Rooyen 2018] van Rooyen, D.; Gent, R.; Barnard, L.; Swart, A.C. The in vitro metabolism of 11beta-hydroxyprogesterone and 11-ketoprogesterone to 11-ketodihydrotestosterone in the backdoor pathway (2018), J. Steroid Biochem. Mol. Biol., 178, 203-212 .
[Akram 2019] Akram, M.; Patt, M.; Kaserer, T.; Temml, V.; Waratchareeyakul, W.; Kratschmar, D.V.; Haupenthal, J.; Hartmann, R.W.; Odermatt, A.; Schuster, D. Identification of the fungicide epoxiconazole by virtual screening and biological assessment as inhibitor of human 11beta-hydroxylase and aldosterone synthase (2019), J. Steroid Biochem. Mol. Biol., 192, 105358.